Pathway figure: Parkin-dependent, Parkin-independent and ubiquitin-independent mitophagy pathways
Paper: Mitochondrial dynamics and cancer: mechanisms and targeted therapy. Aixin Wang, et al. Cell Biol Toxicol. 2026 Apr 6;42(1). PMC13186849, F3
Automatic matches of the figure's words to Homo sapiens gene names (unchecked): BNIP3, FUNDC1, PINK1, OPTN

Caption: Mechanisms of mitophagy. The ubiquitin-dependent pathway can be divided into two types: Parkin-dependent and Parkin-independent. When mitochondria are damaged, PINK1 binds to TOM. Subsequently, it recruits Parkin from the cytoplasm, phosphorylates and activates Parkin, and then recruits p62. p62 then binds to LC3 to form autolysosomes, thereby completing mitophagy through the Parkin-dependent pathway. The mechanism of the Parkin-independent pathway is as follows: PINK1 directly phosphorylates ubiquitin, thereby recruiting autophagy receptors containing ubiquitin-binding domains (UBDs) (such as OPTN and NDP52). These autophagy receptors then recruit LC3, ultimately completing mitophagy. Additionally, there is also an ubiquitin-independent pathway: some proteins present in mitochondria (such as NIX, BNIP3, and FUNDC1) can directly bind to LC3 without undergoing ubiquitination, thereby completing mitophagy. Figure is created by Figdraw
